narUZYWV
Escherichia coli K-12 MG1655, RegulonDB 14.5

Location: 1535937-1544060, reverse strand
Promoter sequences: the transcription start is the capital letter

Genes in order:
1. narU (b1469): nitrate/nitrite transporter NarU
2. narZ (b1468): nitrate reductase Z subunit α
3. narY (b1467): nitrate reductase Z subunit β
4. narW (b1466): NarW, putative private chaperone for NarZ nitrate reductase subunit
5. narV (b1465): nitrate reductase Z subunit γ

Transcription units:
- narW, narV, from promoter narWp (sigma24), start -1378 from narW, sequence tggagtacgcatggtttaacaacgtcgaaaccaaaccgggcattggttatccgaaaaactGggaagatcaggaagagtggc. Unrated evidence.
- narU, narZ, narY, narW, narV; activated by OmpR-P. Weak evidence, PMID 28526842.
- narU, from promoter narUp1 (sigma70), start -64 from narU, sequence tttcttatctattctttcaatcagcacttcacccaattcatccttaattctaataactggCtattgcgccttacctcgtgt; activated by ppGpp. Weak evidence, PMID 28526842.
- narU, from promoter narUp2 (sigma38), start -103 from narU, sequence tctggctacttaatccccattctgcccccgcggttacgctttcttatctattctttcaatCagcacttcacccaattcatc. Weak evidence.
- narZ, narY, narW, narV. Unrated evidence, PMID 7747940.
